# KEGG_SELENOAMINO_ACID_METABOLISM

Organism: Arabidopsis thaliana
Source: PlantGSEA

Selenoamino acid metabolism

Genes (27):
OVA1 CYSC1 CS26 MAT3 AT4G13780 MMT MTO3 APS3 APK3 OASB OASC OASA2 APS4 MGL CBL SIR SAHH2 GGT1 AT1G55880 AT3G27180 OASA1 DES1 CYSD1 APK APK4
MTO1 CPNIFS

Collection: other
